MNXR131579: 3alpha-hydroxysteroid 3-dehydrogenase (Si-specific)

Reaction: NADH + 12alpha-Hydroxy-3-oxo-5beta-cholanate = deoxycholate + NAD(+)
Not balanced or not checked.
EC numbers: 1.1.1.50 (3alpha-hydroxysteroid 3-dehydrogenase (Si-specific))

The same reaction in each source database:
- SABIO-RK 12901: NAD+ + 3alpha,12alpha-Dihydroxy-5beta-cholanate = NADH + H+ + 12alpha-Hydroxy-3-oxo-5beta-cholanate
